ASF1A (anti-silencing function 1A histone chaperone)
Homo sapiens, PhosphoSitePlus regulatory sites

Protein type: DNA repair, damage; Histone-binding
UniProt: Q9Y294

Modified sites with a known effect (2):
- S166 phosphorylation: KLEDAESsNPNLQSL | function: molecular association, regulation; ubiquitination; intracellular localization; phosphorylation | process: cell cycle regulation; DNA repair, induced; signaling pathway regulation | protein binding: MDC1 (induced) | note: induces H2AX, ATM, MDC1 phosphorylation, thus regulating H2A/X-ATM-MDC1-RNF8 signaling, resulting in 53BP1 localization and histone ubiquitination | PMID 33503415
- S192 phosphorylation: GWSTSENsLNVMLES | function: molecular association, regulation; protein stabilization; ubiquitination | process: DNA repair, induced; chromatin organization, altered | protein binding: MMS22L (induced); CAF-1A (induced); H3 (induced); H3 iso3 (induced); H4 (induced) | other binding: DNA (induced) | PMID 20016786; 29478807
